Pathway figure: Iron homeostasis and signaling pathways involved in hepcidin regulation
Paper: Controversies on the Consequences of Iron Overload and Chelation in MDS. Francesca Vinchi, et al. Hemasphere. 2020 Jun;4(3):e357. PMC7306315, F1
Possible Homo sapiens genes, matched automatically to the figure's text: EPO, ERFE, HJV, HAMP

Caption: Iron homeostasis and signaling pathways involved in hepcidin regulation. (A) Iron transported in the circulation (3 mg) is mostly used for hemoglobin (Hb) synthesis to support de novo red blood cell (RBC) production. Iron is absorbed daily in small amount by duodenal enterocytes (1–2 mg) to replace ordinary iron losses. Iron supply to the bone marrow is mostly maintained by iron recycling in reticulo-endothelial macrophages (20–25 mg), which engulf senescent RBCs and release iron back into circulation. The liver serves as major iron storage tissue (1 g), where iron accumulates in ferritins in a non-toxic form. Due to the lack of active iron excretion systems, iron absorption and recycling are tightly regulated to maintain iron homeostasis. Hepcidin orchestrates systemic iron fluxes through the iron exporter ferroportin (FPN) by binding it on the surface of iron-releasing cells (macrophages and enterocytes), inducing its degradation and blocking systemic iron release. (B) Hepcidin production in the liver is regulated by multiple and opposing signals. Elevated iron stores and inflammation induce hepcidin in order to prevent iron overload and deprive microrganisms of growth-essential iron, respectively. Whereas BMP2 is more involved in steady-state hepcidin expression, BMP6 production is induced by increased iron levels and triggers hepcidin transcription via the bone morphogenic protein (BMP) / sma and mothers against decapentaplegic homologue (SMAD) pathway. High concentrations of diferric transferrin (Tf-Fe2) displace HFE from transferrin receptor 1 (TFR1), which then forms a complex with transferrin receptor 2 (TFR2) and hemojuvelin (HJV) to promote BMP/SMAD signaling. HJV contributes to the BMP/SMAD signaling acting as BMP co-receptor and is negatively regulated by Matriptase 2 (TMPRSS6)-mediated cleavage. Under inflammatory conditions, interleukin 6 (IL-6) induces hepcidin mRNA via the Jak/signal transducer and activator of transcription (STAT) pathway. Increased erythropoietic demand and hypoxia suppress hepcidin production, enabling iron supply for erythropoiesis. Hypoxia induces the renal production of erythropoietin (EPO) which is responsible for erythropoiesis stimulation. Increased EPO induces the synthesis of erythroferrone (ERFE) and growth differentiation factor 11(GDF11) by erythroid precursors, resulting in hepcidin suppression. In hepatocytes ERFE and GDF11 interferes with the BMP/SMAD signaling pathway by sequestering BMP6, and by enhancing SMAD ubiquitin regulatory factor 1 (SMURF1) expression, respectively. Other erythropoietic regulators such as growth differentiation factor 15 (GDF-15) and twisted gastrulation factor 1 (TWSG1), have been implicated in hepcidin regulation, though not so definitely. To some extent hypoxia inducible factor (HIF) might be directly implicated in hepcidin downregulation. BMPR-I = Bone Morphogenic Protein Receptor Type 1; BMPR-II = Bone Morphogenic Protein Receptor Type 2; IL6-R = Interleukin-6 Receptor.
